Reaction: (-)-Maackiain-3-O-glucosyl-6''-O-malonate <=> Trifolirhizin
KEGG reaction R07755

[Equation]
(-)-Maackiain-3-O-glucosyl-6''-O-malonate <=> Trifolirhizin

[Compounds]
Trifolirhizin (C10538, C22H22O10)
(-)-Maackiain-3-O-glucosyl-6''-O-malonate (C16231, C25H24O13)

[Substrate-product pairs]
Trifolirhizin / (-)-Maackiain-3-O-glucosyl-6''-O-malonate (RC00041)

[Pathways]
Isoflavonoid biosynthesis (map00943)

[Comment]
isoflavone malonylglucoside malonylesterase
